adgrg6 (ZFIN:ZDB-GENE-041014-357)
GO-CAM causal activity model. Organism: Danio rerio.

Annotated activities:
- adgrg6 acts causally upstream of or within ossification [PMID 23666238]
- adgrg6 acts causally upstream of or within semicircular canal fusion [PMID 24067352]
- adgrg6 acts causally upstream of or within myelination [PMID 19745155]
- adgrg6 acts causally upstream of or within regulation of sprouting angiogenesis [PMID 25217645]
- adgrg6 acts causally upstream of or within heart trabecula formation [PMID 24082093]
- adgrg6 acts causally upstream of or within myelination of posterior lateral line nerve axons [PMID 27501152]
- adgrg6 acts causally upstream of or within peripheral nervous system myelin formation [PMID 23804499]
- adgrg6 acts causally upstream of or within ear development [PMID 9007244]
- adgrg6 acts causally upstream of or within mitochondrion organization [PMID 24082093]
- adgrg6 acts causally upstream of or within myelination in peripheral nervous system [PMID 25695270]